Relations of Homo sapiens H2BC20P in PhosphoSitePlus, through Pathway Commons

H2BC20P has its phosphorylation controlled by AURKB [PMID 22267324, 22617229, 24719451, 25884760, 27251275].